Organism: Homo sapiens
Type: enzyme
EC: 3.4.21.79
Location: Cytoplasmic granule
General function: Involved in serine-type endopeptidase activity
Specific function: This enzyme is necessary for target cell lysis in cell- mediated immune responses. It cleaves after Asp. Seems to be linked to an activation cascade of caspases (aspartate-specific cysteine proteases) responsible for apoptosis execution. Cleaves caspase-3, -7, -9 and 10 to give rise to active enzymes mediating apoptosis
Domains: Trypsin (PF00089)

Associated metabolites:
D-Mannose (PMID 17139284, 17016423)

Gene Ontology:
Function: endopeptidase activity; serine-type endopeptidase activity; peptidase activity, acting on l-amino acid peptides; peptidase activity; catalytic activity; hydrolase activity
Process: proteolysis; metabolic process; macromolecule metabolic process; protein metabolic process

References:
PMID 15489334, PMID 15340161, PMID 12508121, PMID 12721789, PMID 2953813, PMID 3258865, PMID 3261871, PMID 2788607, PMID 2365998, PMID 2332171, PMID 2323780, PMID 3262682, PMID 3263427, PMID 8258716, PMID 1985927, PMID 11209755, PMID 11325591

Protein: Granzyme B (gene GZMB, UniProt P10144, HMDBP02728, locus 14q11.2); also called C11, CTLA-1, CTSGL1, Cathepsin G-like 1, Cytotoxic T-lymphocyte proteinase 2, Fragmentin-2, Granzyme-2, HLP, Human lymphocyte protein, Lymphocyte protease, SECT, T-cell serine protease 1-3E